Ortholog: nuclear receptor subfamily 2 group E member 1
KEGG ortholog K08545
Symbol: NR2E1, TLX, tll

[Pathways]
MAPK signaling pathway - fly (map04013)

[Functional classification]
KEGG Orthology (KO) > Brite Hierarchies > Protein families: genetic information processing > Transcription factors
KEGG Orthology (KO) > Brite Hierarchies > Protein families: signaling and cellular processes > Nuclear receptors
Transcription factors > Eukaryotic type > Zinc finger > Cys4 hepatocyte nuclear factor 4-like
Nuclear receptors > 2. Hepatocyte nuclear factor 4 like > 2E. Tailless like receptor

[Genes in model organisms]
Homo sapiens (human): NR2E1
Mus musculus (house mouse): Nr2e1
Drosophila melanogaster (fruit fly): tll
Caenorhabditis elegans (nematode): nhr-67
Rattus norvegicus (rat): Nr2e1
Danio rerio (zebrafish): nr2e1

[References]
Li W et al. Nuclear receptor TLX regulates cell cycle progression in neural stem cells of the developing brain. Mol Endocrinol 22:56-64 (2008) doi:10.1210/me.2007-0290
Monaghan AP et al. The mouse homolog of the orphan nuclear receptor tailless is expressed in the developing forebrain. Development 121:839-53 (1995) PMID:7720587
